Relations of Homo sapiens KRTAP4-4 in Comparative Toxicogenomics Database, through Pathway Commons

KRTAP4-4 is affected by N(alpha)-methyl-L-tryptophan [PMID 31054353]; Resveratrol [PMID 23557933]; Silver [PMID 26014281]; aflatoxin B1 [PMID 27153756]; benzo[a]pyrene [PMID 27901495]; copper(II) sulfate [PMID 19549813].